Organism: Mus musculus

Ligands in cell-cell communication lists:
1. F2 (Prothrombin): listed by Baccin 2020, Cain 2020, LIANA mouse consensus, NicheNet v1, OmniPath ligrecextra, Skelly 2018; predicted; stimulation; ecm ligand; curators' verdict: not expressed; PMID 2207326
2. Ltf (Lactotransferrin): listed by Cain 2020, OmniPath ligrecextra, Skelly 2018
3. Vwf (von Willebrand factor): listed by CellTalkDB, ConnectomeDB2025, NicheNet v1; inferred from the human pair; PMID 15381249, 12361948
4. F11 (Coagulation factor XI): listed by LIANA mouse consensus
5. F12 (Coagulation factor XII): listed by LIANA mouse consensus
6. F9 (Coagulation factor IX): listed by NicheNet v1; predicted

Receptor: Gp9
Protein name: Platelet glycoprotein IX